MNXR122695: RXN-9195.c

Reaction: acetyl-CoA (MNXM1104266) + 1-methylpyrrolinium (MNXM1615) = 1-methylpyrrolidine-2-acetyl-CoA (MNXM9629)
Mass and charge balanced.
Compounds:
- acetyl-CoA (MNXM1104266; chebi:57288), C23H34N7O17P3S, charge -4, SMILES CC(=O)SCCNC(=O)CCNC(=O)[C@H](O)C(C)(C)COP(=O)([O-])OP(=O)([O-])OC[C@H]1O[C@@H](N2C=NC3=C2N=CN=C3N)[C@H](O)[C@@H]1OP(=O)([O-])[O-]
- 1-methylpyrrolinium (MNXM1615; chebi:27435), C5H10N, charge 1, SMILES C[N+]1=CCCC1
- 1-methylpyrrolidine-2-acetyl-CoA (MNXM9629; metacycM:CPD-9771), C28H44N8O17P3S, charge -3, SMILES C[NH+]1CCCC1CC(=O)SCCNC(=O)CCNC(=O)[C@H](O)C(C)(C)COP(=O)([O-])OP(=O)([O-])OC[C@H]1O[C@@H](N2C=NC3=C2N=CN=C3N)[C@H](O)[C@@H]1OP(=O)([O-])[O-]

The same reaction in each source database:
- MetaCyc RXN-9195: 1-methylpyrrolinium + acetyl-CoA => 1-methylpyrrolidine-2-acetyl-CoA
- ModelSEED rxn25435 (RXN-9195.c): Acetyl-CoA + 1-Methylpyrrolinium = 1-methylpyrrolidine-2-acetyl-CoA
